ETFB (Homo sapiens): relations recorded in Recon X
These relations were computed from reaction records, so a cited paper may support only one of the underlying steps.

ETFB catalyses a step that follows the step catalysed by ETFDH [PMID 3170610, 7601336, 10444348, 12049629].
ETFB catalyses a step that precedes the step catalysed by ACAA2 [PMID 3170610, 7601336, 20195903, 20490924]; ACAD10 [PMID 2565344, 3035565, 3170610, 7601336, 7698750, 8276399 and 3 more]; ACAD11 [PMID 2565344, 3035565, 3170610, 7601336, 7698750, 8276399 and 3 more]; ACAD8 [PMID 2565344, 3035565, 3170610, 7601336, 7698750, 8276399 and 4 more]; ACAD9 [PMID 2565344, 3035565, 3170610, 7601336, 7698750, 8276399 and 3 more]; ACADL [PMID 1047780, 3170610, 7601336, 8973539, 9469587, 9819701 and 3 more]; ACADM [PMID 1047780, 1730577, 1912723, 2565344, 3035565, 3170610 and 16 more]; ACADS [PMID 2565344, 3035565, 3170610, 7601336, 7698750, 8276399 and 5 more]; ACADSB [PMID 1047780, 2565344, 3035565, 3170610, 7601336, 7698750 and 10 more]; ACADVL [PMID 3170610, 7601336, 9510849, 11427448, 11751554, 20195903 and 2 more]; ACOX1 [PMID 1047780, 3170610, 7601336, 8973539, 10407780, 11135616 and 1 more]; CHDH [PMID 3170610, 7601336, 15321791]; DMGDH [PMID 1123190, 3170610, 7601336, 10767172]; ECHS1 [PMID 1730577, 1912723, 3170610, 7318031, 7601336, 20195903 and 1 more]; ETFDH [PMID 3170610, 7601336, 10444348, 12049629]; GCDH [PMID 3170610, 7601336]; GPD2 [PMID 3170610, 7601336, 8549872, 11385633]; HADH [PMID 3170610, 7601336, 20195903, 20490924]; HADHB [PMID 3170610, 7601336, 20195903, 20490924]; IVD [PMID 3170610, 7601336, 9214289]; PIPOX [PMID 3170610, 7601336, 10444331]; PRODH [PMID 3170610, 7601336, 10192398]; SARDH [PMID 3170610, 7601336, 10444331]; SDHA [PMID 3170610, 6945861, 7601336]; SDHB [PMID 3170610, 6945861, 7601336].
ETFB catalyses a step that precedes the step catalysed by SDHC [PMID 3170610, 6945861, 7601336]; SDHD [PMID 3170610, 6945861, 7601336].
ETFB controls production of FAD [PMID 3170610, 7601336].
ETFB is in a complex with ETFA [PMID 8525056, 8962055, 14681455, 17941859, 25416781].